A compound

[Properties]
* Formula: C47H72O2
* Exact mass: 668.5532
* Mol weight: 669.07

[Reactions]
* 2-Octaprenyl-6-hydroxyphenol + S-Adenosyl-L-methionine <=> this compound + S-Adenosyl-L-homocysteine (R04988, EC 2.1.1.222)

Name of this compound: 2-Octaprenyl-6-methoxyphenol
KEGG compound C05812

[Cross-references]
* PubChem: 8107
* ChEBI: 1235
* J-GLOBAL: J2.759.762I
